L2/HNK1 carbohydrate
KEGG glycan G03091
Also called: (Gal)2 (GlcA)1 (GlcNAc)1 (S)1 (Cer)1

## Properties
  Mass: 783.7 (Cer)
  Composition: (Gal)2 (GlcA)1 (GlcNAc)1 (S)1 (Cer)1

## Classification
  Glycan epitopes [br08111.html]

## Cross-references
  CCSD
  GlyTouCan: G70779GX
  JCGGDB: JCGG-STR029999
